Organism: Homo sapiens
Source: PhosphoSitePlus regulatory sites

Modified sites with a known effect (3):
- T110 phosphorylation: LQSVKRLtYPGIKVV | function: enzymatic activity, inhibited | process: cell motility, altered; cell adhesion, altered | PMID 21228273
- K190 ubiquitylation: IMQKWGGkREVMYTA | function: enzymatic activity, induced | PMID 20507985
- T328 phosphorylation: VLSLGYAtKYTARSK | domain Chitin_synth_2 | function: intracellular localization; enzymatic activity, induced | note: Regulates localization and membrane transport | PMID 32993960

Protein: HAS2 (hyaluronan synthase 2)
Protein type: EC 2.4.1.212; Membrane protein, integral; Membrane protein, multi-pass; Motility/polarity/chemotaxis; Transferase
UniProt: Q92819
